# Eukaryotic translation initiation factor 4F, EIF4A1 and EIF4G1 variant
Organism: Mus musculus
Complex Portal accession: CPX-5863
Also called: eIF4F; Eukarytoic initiation factor eIF4F
Assembly: Heterotrimer

Eukaryotic translation initiation factor 4F (eIF4F) consists of three subunits, eIF4A, eIF4E, and eIF4G. Cap-dependent translation initiation commences with the binding of the cap structure (m7GTP) found at the 5 prime end of mRNA to eIF4E subunit. The eIF4F complex then loads mRNAs onto the 40S ribosomal subunit together with eIF3. Subunit eIF4A is an ATP-dependent RNA helicase involved in cap recognition and is required for mRNA binding to ribosome. eIF4G subunit serves as a scaffold for eIF4A and eIF4E subunits.

Properties: eIF4F complex assembly is partly coordinated by mTORC1 (CPX-4473).

Gene Ontology: eukaryotic translation initiation factor 4F complex (GO:0016281); translation initiation factor activity (GO:0003743); translational initiation (GO:0006413)

Components:
- Eif4a1 (Eukaryotic initiation factor 4A-I, UniProt P60843), 1 copy
- Eif4e (Eukaryotic translation initiation factor 4E, UniProt P63073), 1 copy
- Eif4g1 (Eukaryotic translation initiation factor 4 gamma 1, UniProt Q6NZJ6), 1 copy

EC: 3.6.4.13
Evidence: biological system reconstruction evidence based on inference from background scientific knowledge used in manual assertion (ECO:0005547)
References: PMID 19239892, PMID 29169064